Pathway: polypeptide chain elongation
Organism: Clavibacter sepedonicus (Clavibacter michiganensis subsp. sepedonicus)

Class: Protein biosynthesis

Member: Elongation factor P, gene efp (CMS2041), UniProt B0REX1
  Location: Cytoplasm
  Function: Involved in peptide bond synthesis. Stimulates efficient translation and peptide-bond synthesis on native or reconstituted 70S ribosomes in vitro. Probably functions indirectly by altering the affinity of the ribosome for aminoacyl-tRNA, thus increasing their reactivity as acceptors for peptidyl transferase.
  Evidence for the pathway: by sequence model
